Pathway figure: Overall mechanism diagram of QFD against SIC by suppressing TLR4/NFKB/NLRP3 inflammatory pathway and modulating impaired FAO through activation of PPARA/CPT pathway
Paper: Qifu Decoction Alleviates Lipopolysaccharide-Induced Myocardial Dysfunction by Inhibiting TLR4/NF-κB/NLRP3 Inflammatory Pathway and Activating PPARα/CPT Pathway. Lingxin Zhuo, et al. Pharmaceuticals (Basel). 2025 Aug;18(8). PMC12389671, F9
Possible Mus musculus genes, matched automatically to the figure's text: Nlrp3, Cpt2, Il1

Caption: Overall mechanism diagram of QFD against SIC by suppressing TLR4/NF-κB/NLRP3 inflammatory pathway and modulating impaired FAO through activation of PPARα/CPT pathway. This figure was created by Figdraw (https://www.figdraw.com/)
